Metabolic fluxes and pathway activities determined by isotopomer analysis or enzymatic assay
Central carbon metabolism in the progression of mammary carcinoma. Adam D. Richardson, et al. Breast Cancer Res Treat. 2008 Jul;110(2):297-307. PMC2440942, Fig. 2

Metabolic fluxes and pathway activities determined by isotopomer analysis or enzymatic assay. Flux 1: glucose import; 2: glycolysis; 3: pentose phosphate pathway; 4: lactate excretion; 5: pyruvate dehydrogenase flux; 6: TCA cycle flux; 7: pyruvate carboxylase flux; 8: gluconeogenic flux; 9: glycine biosynthesis; 10: glutathione biosynthesis; 11: proline biosynthesis; 12: palmitate biosynthesis (fatty acid synthase activity); 13: desaturation of palmitate; 14: elongation of palmitate; 15: desaturation of stearate

Text mining of the figure suggests these Homo sapiens genes: RASA1
